Reaction class: C1x-C1y:*-O7x:C1y+C2y-C1y+C2y; C8x-C8y:*-C1y:C8x+C8y-C8x+C8y; O6a-O7x:*-C1y:C6a-C7x
KEGG reaction class RC01676 (atom-type changes at the reaction centre, the different atoms and the matched atoms)

## Substrate-product pairs
- Dihydrokalafungin / Medermycin

## Reactions
- Dihydrokalafungin <=> Medermycin (R06698)

## Pathways
- Biosynthesis of type II polyketide products (rn01057)
- Biosynthesis of antibiotics (rn01130)
